Konduru2020 - Genome-scale metabolic reconstruction and in silico analysis of rice leaf blight pathogen, Xanthomonas oryzae (BioModels MODEL1912100001): Butanoate metabolism
Organism: Xanthomonas oryzae
9 reactions and 11 genes.

- 2 Acetyl-CoA ⇌ Acetoacetyl-CoA + Coenzyme A in the cytosol or cell or cytosol. Acetyl-CoA C-acetyltransferase (EC 2.3.1.9), encoded by XOO1881 or XOO4084.
- Acetoacetyl-CoA + H+ + Nicotinamide adenine dinucleotide - reduced → (S)-3-Hydroxybutanoyl-CoA + Nicotinamide adenine dinucleotide in the cytosol or cell or cytosol. 3-hydroxyacyl-CoA dehydrogenase (acetoacetyl-CoA) (EC 1.1.1.35), encoded by XOO1848 or XOO2537. For long chain acyl-CoA molecules Closed in the default model.
- (R)-3-Hydroxybutanoyl-CoA + Nicotinamide adenine dinucleotide phosphate ⇌ Acetoacetyl-CoA + H+ + Nicotinamide adenine dinucleotide phosphate - reduced in the cytosol or cell or cytosol. HBCOR_R (EC 1.1.1.36), encoded by XOO1102 or XOO2728.
- (R)-3-Hydroxybutanoyl-CoA → (S)-3-Hydroxybutanoyl-CoA in the cytosol or cell or cytosol. HBC3E (EC 5.1.2.3), encoded by XOO1848.
- 3 (R)-3-Hydroxybutanoyl-CoA ⇌ 3 Coenzyme A + Poly-beta-hydroxybutyrate in the cytosol or cell or cytosol. ACTRFS (EC 2.3.1.-), encoded by XOO2221.
- H2O + Poly-beta-hydroxybutyrate ⇌ Poly[(R)-3-hydroxybutanoate]x + (R)-3-((R)-3-Hydroxybutanoyloxy)butanoate + H+ in the cytosol or cell or cytosol. PHBDP (EC 3.1.1.75), encoded by XOO1952.
- (R)-3-((R)-3-Hydroxybutanoyloxy)butanoate + H2O → 2 (R)-3-Hydroxybutanoate + H+ in the cytosol or cell or cytosol. HBBHBT (EC 3.1.1.22), no gene assigned.
- (R)-3-Hydroxybutanoate + Nicotinamide adenine dinucleotide ⇌ Acetoacetate + H+ + Nicotinamide adenine dinucleotide - reduced in the cytosol or cell or cytosol. 3-HYDROXYBUTYRATE-DEHYDROGENASE-RXN (EC 1.1.1.30), encoded by XOO2218.
- 2-Oxobutanoate + H+ + Pyruvate → (S)-2-Aceto-2-hydroxybutanoate + CO2 in the cytosol or cell or cytosol. 2-aceto-2-hydroxybutanoate synthase (EC 2.2.1.6), encoded by XOO0944 and XOO0945.